A lipid-related gene of Mus musculus (LIPID MAPS Proteome Database).

Similarity: Belongs to the enoyl-CoA hydratase/isomerase family. {ECO:0000305}.
Subcellular Location: Mitochondrion {ECO:0000305}.
GO function: lyase activity (IEA)
GO process: fatty acid metabolic process (IEA)
GO component: mitochondrion (IEA)
Domains: ClpP/crotonase-like domain; Crontonase, C-terminal; Crotonase_core_superfam; Enoyl-CoA hydratase/isomerase, conserved site

Name of this entry: Echdc2, enoyl Coenzyme A hydratase domain containing 2 (Mus musculus).